Pathway figure: Schematic of the Gp1 mGluR/FMRP pathway
Paper: Fragile X syndrome: (What's) lost in translation?. Kevin Miyashiro, et al. Proc Natl Acad Sci U S A. 2004 Dec 14;101(50):17329-17330. PMC536026, Fig. 1
Text mining of the figure suggests these Homo sapiens genes: SM2, GRK2, GRK3, PTEN

Caption: A schematic of the Gp1 mGluR/FMRP pathway. Depicted is the Gp1 mGluR receptor coupled to the Gq-mediated signaling cascade. Gq signaling liberates DAG and IP3 through phospholipase C. G protein-coupled receptor kinase (GRK) 2/3 is known to antagonize this signaling pathway (), and at least one GRK, GRK 4 mRNA, is a known FMRP cargo and is localized to dendrites (). FMRP modulation of activity-dependent translation is downstream of PKC activation. The black box represents the unknown intermediates in this step. FMRP directly interacts with polyribosomes, and phosphorylation is thought to be one requirement in this step (, ). FMRP, in a messenger ribonucleoprotein complex containing FXR1P among other RNA-binding proteins, is known to bind a large number of mRNA cargoes where it may inhibit the translation of some or enhance the translation of others. One complicating factor at the synapse is that a number of receptor systems are known to modulate production of PKC, suggesting that multiple neuromodulatory receptors may be impacted by FMRP activity in a manner analogous to the Gp1 mGluR system.
